Revision of the Peniroquesine Biosynthetic Pathway by Retro-Biosynthetic Theoretical Analysis: Ring Strain Controls the Unique Carbocation Rearrangement Cascade
Revision of the Peniroquesine Biosynthetic Pathway by Retro-Biosynthetic Theoretical Analysis: Ring Strain Controls the Unique Carbocation Rearrangement Cascade. Taro Matsuyama, et al. JACS Au. 2023 Jun 26;3(6):1596-1603. PMC10301677, F3

(A–C) Results of close analysis of the reaction from IM8 to IM10.
